Scheme illustrating the role(s) of PDE4 in the regulation of salivation
The cAMP-phosphodiesterase 4 (PDE4) controls β-adrenoceptor- and CFTR-dependent saliva secretion in mice. Abigail Boyd, et al. Biochem J. ;478(10):1891-1906. PMC8218889, F7

The scheme illustrates the known mechanisms of autonomic nervous system control and the intracellular signaling events that mediate saliva secretion, as well as the potential role(s) of PDE4 in inducing salivation. As shown within the blue rectangle representing the salivary glands, direct stimulation of glandular Gq-coupled receptors, such as M3-muscarinic acetylcholine receptors (M3R) or α1-adrenergic receptors (α1AR), and the subsequent rise in intracellular Ca2+ mediates the release of high volumes of watery saliva that is dependent upon activation of the calcium-activated chloride channel TMEM16A, . In addition, stimulation of intracellular cAMP signaling, such as upon activation of β-adrenergic receptors (βAR), promotes saliva secretion via a pathway dependent upon the cAMP/PKA-activation of the anion channel CFTR, . Under conditions of inhibited neuronal signaling due to Ketamine/Xylazine-induced anesthesia, only the events shown below the red striated line are detected. Under these conditions, inhibition of PDE4/PDE4D selectively potentiates a β-adrenoceptor-, cAMP-, and CFTR-dependent saliva secretion (/C), which is completely ablated in homozygous ΔF508-CFTR mice (), that lack functional CFTR, or by treatment with the β-blocker Propranolol (). On the other hand, in anesthetized mice, PDE4 inhibition does not affect salivation induced by the direct action of the M3R agonist Pilocarpine on salivary glands. However, in awake/conscious mice, inhibition of PDE4 induces salivation via an additional, central/neuronal mechanism that remains to be defined and may involve the sympathetic autonomic nervous system (SANS), the parasympathetic autonomic nervous system (PANS), or the central nervous system (CNS), but is ablated by the muscarinic blocker Atropine (), and only partially dependent upon CFTR ().
